Curated chemical-gene interactions, Comparative Toxicogenomics Database
Organism: organism not stated

The compound results in decreased susceptibility to protein modified form:
- AGT (PMID 14559857)

The compound results in decreased activity of protein:
- PTAFR (PMID 14559857)

Interactions in context:
- the compound inhibits the reaction [AGT protein modified form results in increased abundance of Reactive Oxygen Species] (PMID 14559857)
- the compound inhibits the reaction [AGT protein modified form results in increased expression of SELP protein] (PMID 14559857)

Compound: uvariopsine (MeSH C488565)
